Porous media SPT body model (SBML model, repository matthiaskoenig/sbmlutils)

Porous media SPT body model
The content of this model has been carefully created in a manual research effort. This file has been created by Matthias König using sbmlutils. For questions contact [e-mail removed]. Copyright © 2024 Matthias König.
This work is licensed under a Creative Commons Attribution 4.0 International License.
Redistribution and use of any part of this model, with or without modification, are permitted provided that the following conditions are met:
Redistributions of this SBML file must retain the above copyright notice, this list of conditions and the following disclaimer.
Redistributions in a different form must reproduce the above copyright notice, this list of conditions and the following disclaimer in the documentation and/or other materials provided with the distribution.

Compartments: rest of body (size 1) FMA:62955, NCIT:C14250; gut (size 1) FMA:45615, BTO:0000545; kidney (size 1) FMA:7203, BTO:0000671; liver (size 1) FMA:7197, BTO:0000759; lung (size 1) FMA:7195, BTO:0000763; venous blood (size 1) BTO:0000131, NCIT:C13356; arterial blood (size 1) BTO:0000131, NCIT:C13356; urine (size 1) FMA:12274, NCIT:C13283; feces (size 1) FMA:64183, NCIT:C13234; stomach (size 1) FMA:7148, NCIT:C12391; portal plasma (size 1) BTO:0000131, NCIT:C13356; hepatic venous plasma (size 1) BTO:0000131, NCIT:C13356; ki tissue (size 1) FMA:45732, NCIT:C74601; ki plasma (size 1) NCIT:C13356, BTO:0000131; li tissue (size 1) FMA:45732, NCIT:C74601; li plasma (size 1) NCIT:C13356, BTO:0000131; lu tissue (size 1) FMA:45732, NCIT:C74601; lu plasma (size 1) NCIT:C13356, BTO:0000131; gu tissue (size 1) FMA:45732, NCIT:C74601; gu plasma (size 1) NCIT:C13356, BTO:0000131; re tissue (size 1) FMA:45732, NCIT:C74601; re plasma (size 1) NCIT:C13356, BTO:0000131

Species
- S (kidney plasma): symbol Cki_plasma_S; in ki plasma; initial 0; NCIT:C120264
- S (liver plasma): symbol Cli_plasma_S; in li plasma; initial 0; NCIT:C120264
- S (lung plasma): symbol Clu_plasma_S; in lu plasma; initial 0; NCIT:C120264
- S (gut plasma): symbol Cgu_plasma_S; in gu plasma; initial 0; NCIT:C120264
- S (rest plasma): symbol Cre_plasma_S; in re plasma; initial 0; NCIT:C120264
- S (arterial blood plasma): symbol Car_S; in arterial blood; initial 0; NCIT:C120264
- S (venous blood plasma): symbol Cve_S; in venous blood; initial 0; NCIT:C120264
- S (portal vein plasma): symbol Cpo_S; in portal plasma; initial 0; NCIT:C120264
- S (hepatic vein plasma): symbol Chv_S; in hepatic venous plasma; initial 0; NCIT:C120264
- S (feces): symbol Afeces_S; in feces; initial 0; NCIT:C120264
- S (gut): symbol Cgu_S; in gut; initial 0; NCIT:C120264
- P (kidney plasma): symbol Cki_plasma_P; in ki plasma; initial 0; NCIT:C51980
- P (liver plasma): symbol Cli_plasma_P; in li plasma; initial 0; NCIT:C51980
- P (lung plasma): symbol Clu_plasma_P; in lu plasma; initial 0; NCIT:C51980
- P (gut plasma): symbol Cgu_plasma_P; in gu plasma; initial 0; NCIT:C51980
- P (rest plasma): symbol Cre_plasma_P; in re plasma; initial 0; NCIT:C51980
- P (arterial blood plasma): symbol Car_P; in arterial blood; initial 0; NCIT:C51980
- P (venous blood plasma): symbol Cve_P; in venous blood; initial 0; NCIT:C51980
- P (portal vein plasma): symbol Cpo_P; in portal plasma; initial 0; NCIT:C51980
- P (hepatic vein plasma): symbol Chv_P; in hepatic venous plasma; initial 0; NCIT:C51980
- P (urine): symbol Aurine_P; in urine; initial 0; NCIT:C51980

Reactions
1. iv S: (nothing) => S (venous blood plasma)
   rate = Ki_S * IVDOSE_S / Mr_S
   NCIT:C38276
2. inflow kidney S: S (arterial blood plasma) => S (kidney plasma)
   rate = Qki * Car_S
3. outflow kidney S: S (kidney plasma) => S (venous blood plasma)
   rate = Qki * Cki_plasma_S
4. arterial inflow liver S: S (arterial blood plasma) => S (liver plasma)
   rate = (1 - f_shunts) * Qha * Car_S
5. flow arterial shunts: S (arterial blood plasma) => S (hepatic vein plasma)
   rate = f_shunts * Qha * Car_S
6. outflow po S: S (portal vein plasma) => S (liver plasma)
   rate = (1 - f_shunts) * Qpo * Cpo_S
7. flow portal shunts: S (portal vein plasma) => S (hepatic vein plasma)
   rate = f_shunts * Qpo * Cpo_S
8. outflow liver S: S (liver plasma) => S (hepatic vein plasma)
   rate = (1 - f_tpm) * (1 - f_shunts) * (Qpo + Qha) * Cli_plasma_S
   Shut down for porous media simulation.
9. outflow hepatic vein S: S (hepatic vein plasma) => S (venous blood plasma)
   rate = Qh * Chv_S
10. solute flux in liver S: S (liver plasma) => (nothing)
   rate = f_tpm * (1 - f_shunts) * (Qpo + Qha) * Cli_plasma_S
   Dummy reaction for TPM model.
11. solute flux out of liver S: (nothing) => S (hepatic vein plasma)
   rate = f_tpm * soluteflux_out_S
12. inflow lung S: S (venous blood plasma) => S (lung plasma)
   rate = Qlu * Cve_S
13. outflow lung S: S (lung plasma) => S (arterial blood plasma)
   rate = Qlu * Clu_plasma_S
14. inflow gut S: S (arterial blood plasma) => S (gut plasma)
   rate = Qgu * Car_S
15. outflow gut S: S (gut plasma) => S (portal vein plasma)
   rate = Qgu * Cgu_plasma_S
16. inflow rest S: S (arterial blood plasma) => S (rest plasma)
   rate = Qre * Car_S
17. outflow rest S: S (rest plasma) => S (venous blood plasma)
   rate = Qre * Cre_plasma_S
18. inflow kidney P: P (arterial blood plasma) => P (kidney plasma)
   rate = Qki * Car_P
19. outflow kidney P: P (kidney plasma) => P (venous blood plasma)
   rate = Qki * Cki_plasma_P
20. arterial inflow liver P: P (arterial blood plasma) => P (liver plasma)
   rate = (1 - f_shunts) * Qha * Car_P
21. flow arterial shunts: P (arterial blood plasma) => P (hepatic vein plasma)
   rate = f_shunts * Qha * Car_P
22. outflow po P: P (portal vein plasma) => P (liver plasma)
   rate = (1 - f_shunts) * Qpo * Cpo_P
23. flow portal shunts: P (portal vein plasma) => P (hepatic vein plasma)
   rate = f_shunts * Qpo * Cpo_P
24. outflow liver P: P (liver plasma) => P (hepatic vein plasma)
   rate = (1 - f_tpm) * (1 - f_shunts) * (Qpo + Qha) * Cli_plasma_P
   Shut down for porous media simulation.
25. outflow hepatic vein P: P (hepatic vein plasma) => P (venous blood plasma)
   rate = Qh * Chv_P
26. solute flux in liver P: P (liver plasma) => (nothing)
   rate = f_tpm * (1 - f_shunts) * (Qpo + Qha) * Cli_plasma_P
   Dummy reaction for TPM model.
27. solute flux out of liver P: (nothing) => P (hepatic vein plasma)
   rate = f_tpm * soluteflux_out_P
28. inflow lung P: P (venous blood plasma) => P (lung plasma)
   rate = Qlu * Cve_P
29. outflow lung P: P (lung plasma) => P (arterial blood plasma)
   rate = Qlu * Clu_plasma_P
30. inflow gut P: P (arterial blood plasma) => P (gut plasma)
   rate = Qgu * Car_P
31. outflow gut P: P (gut plasma) => P (portal vein plasma)
   rate = Qgu * Cgu_plasma_P
32. inflow rest P: P (arterial blood plasma) => P (rest plasma)
   rate = Qre * Car_P
33. outflow rest P: P (rest plasma) => P (venous blood plasma)
   rate = Qre * Cre_plasma_P

Rules and equations
- f_shunts = f_cirrhosis
- f_tissue_loss = f_cirrhosis
- FVre = 1 - (FVgu + FVki + FVli + FVlu + FVve + FVar)
- FQre = 1 - (FQki + FQh)
- BSA = 0.024265 * (BW / 1)^0.5378 * (HEIGHT / 1)^0.3964
- CO = BW * COBW + (HR - HRrest) * COHRI / 60
- QC = CO / 1000 * 60
- Vgu = BW * FVgu
- Vki = BW * FVki
- Vli = BW * FVli
- Vlu = BW * FVlu
- Vre = BW * FVre
- Vve = BW * FVve - FVve / (FVar + FVve) * BW * Fblood * (1 - FVve - FVar)
- Var = BW * FVar - FVar / (FVar + FVve) * BW * Fblood * (1 - FVve - FVar)
- Vpo = (1 - HCT) * (BW * FVpo - FVpo / (FVar + FVve + FVpo + FVhv) * BW * Fblood * (1 - (FVar + FVve + FVpo + FVhv)))
- Vhv = (1 - HCT) * (BW * FVhv - FVhv / (FVar + FVve + FVpo + FVhv) * BW * Fblood * (1 - (FVar + FVve + FVpo + FVhv)))
- Qgu = QC * FQgu
- Qki = QC * FQki
- Qh = QC * FQh
- Qha = Qh - Qgu
- Qlu = QC * FQlu
- Qre = QC * FQre
- Qpo = Qgu
- Vki_plasma = Vki * Fblood * (1 - HCT)
- Vki_tissue = Vki * (1 - Fblood)
- Vli_plasma = Vli * Fblood * (1 - HCT)
- Vli_tissue = Vli * (1 - f_tissue_loss) * (1 - Fblood)
- Vlu_plasma = Vlu * Fblood * (1 - HCT)
- Vlu_tissue = Vlu * (1 - Fblood)
- Vgu_plasma = Vgu * Fblood * (1 - HCT)
- Vgu_tissue = Vgu * (1 - Fblood)
- Vre_plasma = Vre * Fblood * (1 - HCT)
- Vre_tissue = Vre * (1 - Fblood)
- Ki_S = 0.693 / ti_S * 60
- Xfeces_S = Afeces_S * Mr_S
- Xurine_P = Aurine_P * Mr_P
- d(IVDOSE_S)/dt = (-iv_S) * Mr_S + Ri_S
- d(cum_dose_S)/dt = Ri_S

Parameters
BW (body weight [kg]) = 75 kg; HEIGHT (height [cm]) = 170 cm; HR (heart rate [1/min]) = 70 1/min; HRrest (heart rate [1/min]) = 70 1/min; COBW (cardiac output per bodyweight [ml/s/kg]) = 1.548 ml/s/kg; COHRI (increase of cardiac output per heartbeat [ml/min*min]) = 150 ml; Fblood (blood fraction of organ volume) = 0.02; HCT (hematocrit) = 0.51; FVgu (gut fractional tissue volume) = 0.0171 l/kg; FVki (kidney fractional tissue volume) = 0.0044 l/kg; FVli (liver fractional tissue volume) = 0.021 l/kg; FVlu (lung fractional tissue volume) = 0.0076 l/kg
FVve (venous fractional tissue volume) = 0.0514 l/kg; FVar (arterial fractional tissue volume) = 0.0257 l/kg; FVpo (portal fractional tissue volume) = 0.001 l/kg; FVhv (hepatic venous fractional tissue volume) = 0.001 l/kg; FQgu (gut fractional tissue blood flow) = 0.18; FQki (kidney fractional tissue blood flow) = 0.19; FQh (hepatic (venous side) fractional tissue blood flow) = 0.215; FQlu (lung fractional tissue blood flow) = 1; conversion_min_per_day (Conversion factor min to hours) = 1440 min/day; f_cirrhosis (severity of cirrhosis [0, 0.95]) = 0; PODOSE_S (oral dose S [mg]) = 0 mg; Ka_dis_S (Ka_dis [1/hr] dissolution tal) = 2 1/hr
Mr_S (Molecular weight S [g/mole]) = 100 g/mole; IVDOSE_S (IV bolus dose S [mg]) = 0 mg; ti_S (injection time S [s]) = 10 second; Ri_S (Ri [mg/min] rate of infusion S) = 0 mg/min; cum_dose_S (Cumulative dose due to infusion S) = 0 mg; Mr_P (Molecular weight P [g/mole]) = 100 g/mole; f_tpm (global flag for porous media modifications) = 0; soluteflux_out_S (value for out solute flux from pm simulation) = 0 mmole/min; soluteflux_out_P (value for out solute flux from pm simulation) = 0 mmole/min